# IAG933
Type: synthetic organic

Targets:
1. TEA domain transcription factor 1 [TEAD1] (inhibitor, binding; human; PMID 38565920)
2. TEA domain transcription factor 2 [TEAD2] (inhibitor, binding; human; PMID 38565920)
3. TEA domain transcription factor 3 [TEAD3] (inhibitor, binding; human; PMID 38565920)
4. TEA domain transcription factor 4 [TEAD4] (inhibitor, binding; human; PMID 38565920)